Ergot alkaloid biosynthesis in Epichloe coenophiala (Tall fescue endophyte fungus) (Neotyphodium coenophialum)

Class: Alkaloid biosynthesis

Member: Tryptophan dimethylallyltransferase 1, gene dmaW1, UniProt Q6X2E2, EC 2.5.1.34
  dimethylallyl diphosphate + L-tryptophan = 4-(3-methylbut-2-enyl)-L-tryptophan + diphosphate [RHEA:14173]
Member: Tryptophan dimethylallyltransferase 2, gene dmaW2, UniProt Q6X2E1, EC 2.5.1.34
  dimethylallyl diphosphate + L-tryptophan = 4-(3-methylbut-2-enyl)-L-tryptophan + diphosphate [RHEA:14173]
